LSEC activation and cellular interaction during SARS-CoV-2 infection
Unraveling the Molecular and Cellular Pathogenesis of COVID-19-Associated Liver Injury. Hikmet Akkiz, et al. Viruses. 2023 Jun;15(6). PMC10304875, F2

LSEC activation and cellular interaction during SARS-CoV-2 infection. SARS-CoV-2 infection stimulates a systemic release of IL-6 that induces LSECs through a trans-signaling pathway involving the sIL-6R and gp130. Activated LSECs acquired a procoagulant and proinflammatory phenotype, which express vWF, Factor VIII, CXCL1, and 2 and cell adhesion molecules, which eventually promote platelet and neutrophil recruitment in the liver. Additionally, LSECs express IL-6 and interact with hepatocytes, which respond to IL-6 through a classical signaling pathway involving the IL-6R. Hepatocytes play a critical role in the systemic response to SARS-CoV-2 via expressing fibrinogen and acute phase proteins

Automatic matches of the figure's words to Homo sapiens gene names (unchecked): SARS1, SARS2, IL6, COX8A, CXCL2, CXCL1, IL6ST, LRPPRC, FGA, FGB, FGG
